MNXR198824: reaction in the MetaNetX namespace

Reaction: acetyl-CoA (MNXM1104266) + (E)-sinapyl alcohol (MNXM1368947) = (E)-sinapoyl actetate (MNXM1119301) + CoA (MNXM727276)
Mass and charge balanced.
Compounds:
- acetyl-CoA (MNXM1104266; chebi:57288), C23H34N7O17P3S, charge -4, SMILES CC(=O)SCCNC(=O)CCNC(=O)[C@H](O)C(C)(C)COP(=O)([O-])OP(=O)([O-])OC[C@H]1O[C@@H](N2C=NC3=C2N=CN=C3N)[C@H](O)[C@@H]1OP(=O)([O-])[O-]
- (E)-sinapyl alcohol (MNXM1368947; chebi:64557), C11H14O4, charge 0, SMILES COC1=CC(/C=C/CO)=CC(OC)=C1O
- (E)-sinapoyl actetate (MNXM1119301; chebi:156067), C13H16O5, charge 0, SMILES COC1=CC(/C=C/COC(C)=O)=CC(OC)=C1O
- CoA (MNXM727276; chebi:57287), C21H32N7O16P3S, charge -4, SMILES CC(C)(COP(=O)([O-])OP(=O)([O-])OC[C@H]1O[C@@H](N2C=NC3=C2N=CN=C3N)[C@H](O)[C@@H]1OP(=O)([O-])[O-])[C@@H](O)C(=O)NCCC(=O)NCCS

The same reaction in each source database:
- Rhea 64620: (E)-sinapyl alcohol + acetyl-CoA = (E)-sinapoyl actetate + CoA
